Pathway figure: General synthesis pathway for the preparation of heterobifunctional PIVE coupling reagents
Paper: Acid-Triggered Release via dePEGylation of Fusogenic Liposomes Mediated by Heterobifunctional Phenyl Substituted Vinyl Ethers with Tunable pH-Sensitivity. Hee-Kwon Kim, et al. Bioconjug Chem. ;23(10):2071-2077. PMC3479154, Scheme 2
Candidate Homo sapiens genes, from OCR of the figure and alias matching: CUL4B, CUL5, CUL7, CUL4A, CUL3, CUL1, CUL2
